Relations of Homo sapiens ATP2B1 in Comparative Toxicogenomics Database, through Pathway Commons
Pathway Commons computed the links between genes from records about chemicals. Many just mean that two genes share a chemical or a treatment in the cited papers.

ATP2B1 catalyses a step that precedes the step catalysed by PTH [PMID 15891005, 16452157]; VDR [PMID 15883634, 16048257, 16452157].
ATP2B1 changes the state of ALG2 [PMID 16452157, 18997320]; ALOX5 [PMID 7577949, 16452157]; ALPP [PMID 16452157, 16815919]; ANXA5 [PMID 11578147, 16076491, 16452157]; AOC1 [PMID 12072962, 16452157]; BID [PMID 16452157, 19284563]; CALM1 [PMID 1309948, 2457808, 2844759, 5961668, 6122609, 6218823 and 67 more]; CAPN1 [PMID 16452157, 31398423]; CASR [PMID 7759551, 9144337, 11208605, 16452157, 17234811, 22047666]; CDK5R1 [PMID 16452157, 18242949]; CP [PMID 16452157, 17242517]; F8 [PMID 8626656, 11513607, 14684146, 16452157, 17234811, 22047666]; GABBR1 [PMID 15627515, 16452157]; GABBR2 [PMID 15627515, 16452157]; GAST [PMID 9277405, 16452157]; IL1B [PMID 16452157, 21320518]; IL2 [PMID 16452157, 21320518]; ITGB1BP2 [PMID 16452157, 23184943]; ITIH1 [PMID 16452157, 16768462]; ITIH2 [PMID 16452157, 16768462]; MARCO [PMID 16452157, 18836211]; MGP [PMID 16452157, 18369157]; MMP2 [PMID 16452157, 22314268]; MMP9 [PMID 16452157, 22314268]; OCLN [PMID 11054866, 16452157].
ATP2B1 changes the state of PCDH19 [PMID 16452157, 18469813]; PRL [PMID 6197504, 16452157]; PRLR [PMID 6197504, 16452157]; PTK2 [PMID 10640419, 11054866, 16452157, 29803841]; RYR1 [PMID 15381065, 15628869, 16452157]; S100A13 [PMID 16452157, 16766622]; S100A2 [PMID 16452157, 17239974]; S100A8 [PMID 16452157, 17050004]; S100A9 [PMID 16452157, 17050004]; SOD1 [PMID 16452157]; SUGT1 [PMID 16452157, 23184943]; TJP1 [PMID 11054866, 16452157]; TNFAIP6 [PMID 16452157, 16768462]; TNNC1 [PMID 1309948, 2457808, 2844759, 5961668, 6218823, 8107964 and 52 more]; UMOD [PMID 16452157, 35263610]; WNT5A [PMID 16452157, 24658506].
ATP2B1 has its expression controlled by EGF [PMID 24758408].
ATP2B1 is affected by (-)-epigallocatechin 3-gallate [PMID 22079256]; 17beta-estradiol [PMID 20823114, 21185374, 24758408, 30061528]; 2,2',4,4'-Tetrabromodiphenyl ether [PMID 31675489]; 2,3,7,8-tetrachlorodibenzodioxine [PMID 20106945, 21632981, 32109520]; 2,3-dimethoxynaphthalene-1,4-dione [PMID 17547211]; 2,4,6-tribromophenol [PMID 31675489]; 2,4-dibromophenyl 2,4,6-tribromophenyl ether [PMID 31675489]; 2-palmitoylglycerol [PMID 37199045]; 3,3',4,4',5-pentachlorobiphenyl [PMID 31820026]; 3,3',5,5'-tetrabromobisphenol A [PMID 31675489]; 4-\{[(5,5,8,8-tetramethyl-5,6,7,8-tetrahydronaphthalen-2-yl)carbonyl]amino\}benzoic acid [PMID 16982809]; 5-azacytidine [PMID 20823114]; Arsenic Trioxide [PMID 12852829, 17547211]; Bisphenol B [PMID 34186270]; Enterolactone [PMID 19167446]; FR900359 [PMID 37730182]; N-methyl-4-phenylpyridinium [PMID 24810058]; N-nitrosodimethylamine [PMID 17547211]; Resveratrol [PMID 23557933]; Rosiglitazone [PMID 16982809]; S-(1,2-dichlorovinyl)-L-cysteine [PMID 35811015]; Vanadium [PMID 19000753]; all-trans-retinoic acid [PMID 15498508]; antimony(0) [PMID 17547211]; aristolochic acid A [PMID 33212167].
ATP2B1 is affected by arsenite(3-) [PMID 22959463]; benzo[a]pyrene [PMID 20064835, 21839799]; benzo[a]pyrene diol epoxide I [PMID 19150397, 20382639]; bisphenol A [PMID 27690074, 31675489, 34186270]; bisphenol F [PMID 34186270]; bucladesine [PMID 20823114]; cadmium atom [PMID 17547211]; cadmium dichloride [PMID 17547211]; caffeine [PMID 35688186]; calciol [PMID 31820026]; calcitriol [PMID 10927029, 21592394]; chromium atom [PMID 17547211]; cisplatin [PMID 27392435, 27594783]; coumarin [PMID 35688186]; coumestrol [PMID 19167446]; crocidolite asbestos [PMID 29279043, 29523930]; cyclosporin A [PMID 20106945, 21865292, 25562108]; decabromodiphenyl ether [PMID 31675489]; dipotassium bis[mu-tartrato(4-)]diantimonate(2-) trihydrate [PMID 17547211]; gallic acid [PMID 34408198]; isoflavones [PMID 17374662]; ivermectin [PMID 32959892]; lipopolysaccharide [PMID 35811015]; medroxyprogesterone acetate [PMID 20823114]; melphalan [PMID 22363485].
ATP2B1 is affected by methyl methanesulfonate [PMID 23649840]; methylmercury chloride [PMID 28001369]; ozone [PMID 35430440]; paracetamol [PMID 21420995, 29067470]; perfluorononanoic acid [PMID 32588087]; phenobarbital [PMID 19159669]; potassium chromate [PMID 22079256]; potassium dichromate [PMID 17547211]; ribonucleotide; sodium arsenite [PMID 34032870]; sunitinib [PMID 31533062]; tamibarotene [PMID 15498508]; tert-butyl hydroperoxide [PMID 15336504]; testosterone [PMID 21592394]; testosterone enanthate [PMID 17440010]; tetrahydropalmatine [PMID 20109541]; trichostatin A [PMID 24935251]; tris(2-butoxyethyl) phosphate [PMID 29024780]; valproic acid [PMID 23179753, 25192806, 25979313, 28001369, 29154799]; zinc oxide [PMID 24060544].